MNXR202214: reaction in the MetaNetX namespace

Reaction: 2 hydrogencarbonate (MNXM1094693) [side 1] + Li(+) (MNXM2690) [side 1] + chloride (MNXM735978) [side 2] = 2 hydrogencarbonate (MNXM1094693) [side 2] + Li(+) (MNXM2690) [side 2] + chloride (MNXM735978) [side 1]
Mass and charge balanced. Transport between compartments.

The same reaction in each source database:
- Rhea 75063: Li(+)(in) + 2 hydrogencarbonate(in) + chloride(out) = Li(+)(out) + 2 hydrogencarbonate(out) + chloride(in)
